N-sulfoglucosamine sulfohydrolase
Rhea reaction RHEA:17881

Enzyme classification: EC 3.10.1.1, N-sulfoglucosamine sulfohydrolase
Equation: N-sulfo-D-glucosamine + H2O = D-glucosamine + sulfate
Left side:
- N-sulfo-D-glucosamine [N-sulfo-D-glucosamine(1−)]: CHEBI:57868; formula C6H12NO8S, charge -1; SMILES O=S(=O)([O-])N[C@H]1C(O)O[C@H](CO)[C@@H](O)[C@@H]1O
- H2O [water]: CHEBI:15377; formula H2O, charge 0; SMILES O
Right side:
- D-glucosamine [2-ammonio-2-deoxy-D-glucopyranose]: CHEBI:58723; formula C6H14NO5, charge 1; SMILES [NH3+][C@H]1C(O)O[C@H](CO)[C@@H](O)[C@@H]1O
- sulfate: CHEBI:16189; formula O4S, charge -2; SMILES O=S(=O)([O-])[O-]
Reaction SMILES (left to right): O=S(=O)([O-])N[C@H]1C(O)O[C@H](CO)[C@@H](O)[C@@H]1O.[H]O[H]>>[NH3+][C@H]1C(O)O[C@H](CO)[C@@H](O)[C@@H]1O.O=S(=O)([O-])[O-]
Status: approved, chemically balanced.
Gene Ontology function: GO:0016250 N-sulfoglucosamine sulfohydrolase activity
Cross-references: MetaCyc N-SULFOGLUCOSAMINE-SULFOHYDROLASE-RXN; KEGG R01963
Comment: Reference: Structure of sulfamidase provides insight into the molecular pathology of mucopolysaccharidosis IIIA Sidhu Navdeep S., Schreiber Kathrin, Proepper Kevin, Becker Stefan, Uson Isabel, Sheldrick George M., Gaertner Jutta, Kraetzner Ralph, Steinfeld Robert Structure of sulfamidase provides insight into the molecular pathology of mucopolysaccharidosis IIIA Sidhu Navdeep S., Schreiber Kathrin, Proepper Kevin, Becker Stefan, Uson Isabel, Sheldrick George M., Gaertner Jutta, Kraetzner Ralph, Steinfeld Robert ACTA CRYSTALLOGRAPHICA SECTION D-BIOLOGICAL CRYSTALLOGRAPHY 70, 1321-1335 (2014). DOI: 10.1107/S1399004714002739

Enzymes curated in Swiss-Prot (1 proteins, 1 organisms):
- Homo sapiens (Human): SGSH, N-sulphoglucosamine sulphohydrolase (P51688; experimental; PMID:15146460, PMID:24816101, PMID:7493035)

Literature: PMID:6849981
